diethyl phthalate (part 6 of 7)
Mus musculus, Comparative Toxicogenomics Database, MeSH C007379

- [diethyl phthalate co-treated with Diethylhexyl Phthalate co-treated with diisononyl phthalate co-treated with Dibutyl Phthalate co-treated with diisobutyl phthalate co-treated with butylbenzyl phthalate] affects the expression of SIK1 mRNA (PMID 39150890)
- [diethyl phthalate co-treated with Diethylhexyl Phthalate co-treated with diisononyl phthalate co-treated with Dibutyl Phthalate co-treated with diisobutyl phthalate co-treated with butylbenzyl phthalate] results in increased expression of SIX1 mRNA (PMID 40323316)
- [diethyl phthalate co-treated with Diethylhexyl Phthalate co-treated with diisononyl phthalate co-treated with Dibutyl Phthalate co-treated with diisobutyl phthalate co-treated with butylbenzyl phthalate] affects the expression of SIX4 mRNA (PMID 39150890)
- [diethyl phthalate co-treated with Diethylhexyl Phthalate co-treated with diisononyl phthalate co-treated with Dibutyl Phthalate co-treated with diisobutyl phthalate co-treated with butylbenzyl phthalate] affects the expression of SLAIN1 mRNA (PMID 39150890)
- [diethyl phthalate co-treated with Diethylhexyl Phthalate co-treated with diisononyl phthalate co-treated with Dibutyl Phthalate co-treated with diisobutyl phthalate co-treated with butylbenzyl phthalate] affects the expression of SLC12A2 mRNA (PMID 39150890)
- [diethyl phthalate co-treated with Diethylhexyl Phthalate co-treated with diisononyl phthalate co-treated with Dibutyl Phthalate co-treated with diisobutyl phthalate co-treated with butylbenzyl phthalate] affects the expression of SLC12A7 mRNA (PMID 39150890)
- [diethyl phthalate co-treated with Diethylhexyl Phthalate co-treated with diisononyl phthalate co-treated with Dibutyl Phthalate co-treated with diisobutyl phthalate co-treated with butylbenzyl phthalate] affects the expression of SLC13A5 mRNA (PMID 39150890)
- [diethyl phthalate co-treated with Diethylhexyl Phthalate co-treated with diisononyl phthalate co-treated with Dibutyl Phthalate co-treated with diisobutyl phthalate co-treated with butylbenzyl phthalate] affects the expression of SLC16A3 mRNA (PMID 39150890)
- [diethyl phthalate co-treated with Diethylhexyl Phthalate co-treated with diisononyl phthalate co-treated with Dibutyl Phthalate co-treated with diisobutyl phthalate co-treated with butylbenzyl phthalate] affects the expression of SLC16A6 mRNA (PMID 39150890)
- [bisphenol A co-treated with Diethylhexyl Phthalate co-treated with diethyl phthalate co-treated with diisononyl phthalate co-treated with di-n-octyl phthalate co-treated with Dibutyl Phthalate co-treated with butylbenzyl phthalate co-treated with diisodecyl phthalate] results in decreased expression of SLC1A5 mRNA (PMID 37364641)
- [diethyl phthalate co-treated with Diethylhexyl Phthalate co-treated with diisononyl phthalate co-treated with Dibutyl Phthalate co-treated with diisobutyl phthalate co-treated with butylbenzyl phthalate] affects the expression of SLC1A6 mRNA (PMID 39150890)
- [diethyl phthalate co-treated with Diethylhexyl Phthalate co-treated with diisononyl phthalate co-treated with Dibutyl Phthalate co-treated with diisobutyl phthalate co-treated with butylbenzyl phthalate] affects the expression of SLC20A1 mRNA (PMID 39150890)
- [diethyl phthalate co-treated with Diethylhexyl Phthalate co-treated with diisononyl phthalate co-treated with Dibutyl Phthalate co-treated with diisobutyl phthalate co-treated with butylbenzyl phthalate] affects the expression of SLC24A3 mRNA (PMID 39150890)
- [diethyl phthalate co-treated with Diethylhexyl Phthalate co-treated with diisononyl phthalate co-treated with Dibutyl Phthalate co-treated with diisobutyl phthalate co-treated with butylbenzyl phthalate] affects the expression of SLC25A15 mRNA (PMID 39150890)
- [diethyl phthalate co-treated with Diethylhexyl Phthalate co-treated with diisononyl phthalate co-treated with Dibutyl Phthalate co-treated with diisobutyl phthalate co-treated with butylbenzyl phthalate] affects the expression of SLC25A51 mRNA (PMID 39150890)
- [diethyl phthalate co-treated with Diethylhexyl Phthalate co-treated with diisononyl phthalate co-treated with Dibutyl Phthalate co-treated with diisobutyl phthalate co-treated with butylbenzyl phthalate] affects the expression of SLC27A1 mRNA (PMID 39150890)
- [diethyl phthalate co-treated with Diethylhexyl Phthalate co-treated with diisononyl phthalate co-treated with Dibutyl Phthalate co-treated with diisobutyl phthalate co-treated with butylbenzyl phthalate] affects the expression of SLC27A6 mRNA (PMID 39150890)
- [bisphenol A co-treated with Diethylhexyl Phthalate co-treated with diethyl phthalate co-treated with diisononyl phthalate co-treated with di-n-octyl phthalate co-treated with Dibutyl Phthalate co-treated with butylbenzyl phthalate co-treated with diisodecyl phthalate] results in decreased expression of SLC2A1 mRNA (PMID 37364641)
- [bisphenol A co-treated with Diethylhexyl Phthalate co-treated with Dibutyl Phthalate co-treated with butylbenzyl phthalate co-treated with diethyl phthalate co-treated with di-n-octyl phthalate co-treated with diisodecyl phthalate co-treated with diisononyl phthalate] results in increased expression of SLC2A2 mRNA (PMID 35739755)
- [bisphenol A co-treated with Diethylhexyl Phthalate co-treated with diethyl phthalate co-treated with diisononyl phthalate co-treated with di-n-octyl phthalate co-treated with Dibutyl Phthalate co-treated with butylbenzyl phthalate co-treated with diisodecyl phthalate] results in decreased expression of SLC2A3 protein (PMID 37364641)
- diethyl phthalate results in decreased expression of and affects the localization of SLC2A4 protein (PMID 32129097)
- [diethyl phthalate co-treated with Diethylhexyl Phthalate co-treated with diisononyl phthalate co-treated with Dibutyl Phthalate co-treated with diisobutyl phthalate co-treated with butylbenzyl phthalate] affects the expression of SLC36A2 mRNA (PMID 39150890)
- [diethyl phthalate co-treated with Diethylhexyl Phthalate co-treated with diisononyl phthalate co-treated with Dibutyl Phthalate co-treated with diisobutyl phthalate co-treated with butylbenzyl phthalate] affects the expression of SLC38A3 mRNA (PMID 39150890)
- [diethyl phthalate co-treated with Diethylhexyl Phthalate co-treated with diisononyl phthalate co-treated with Dibutyl Phthalate co-treated with diisobutyl phthalate co-treated with butylbenzyl phthalate] affects the expression of SLC38A5 mRNA (PMID 39150890)
- [diethyl phthalate co-treated with Diethylhexyl Phthalate co-treated with diisononyl phthalate co-treated with Dibutyl Phthalate co-treated with diisobutyl phthalate co-treated with butylbenzyl phthalate] affects the expression of SLC5A7 mRNA (PMID 39150890)
- [diethyl phthalate co-treated with Diethylhexyl Phthalate co-treated with diisononyl phthalate co-treated with Dibutyl Phthalate co-treated with diisobutyl phthalate co-treated with butylbenzyl phthalate] affects the expression of SLC6A7 mRNA (PMID 39150890)
- [diethyl phthalate co-treated with Diethylhexyl Phthalate co-treated with diisononyl phthalate co-treated with Dibutyl Phthalate co-treated with diisobutyl phthalate co-treated with butylbenzyl phthalate] affects the expression of SLC7A7 mRNA (PMID 39150890)
- [diethyl phthalate co-treated with Diethylhexyl Phthalate co-treated with diisononyl phthalate co-treated with Dibutyl Phthalate co-treated with diisobutyl phthalate co-treated with butylbenzyl phthalate] affects the expression of SLC7A8 mRNA (PMID 39150890)
- [diethyl phthalate co-treated with Diethylhexyl Phthalate co-treated with diisononyl phthalate co-treated with Dibutyl Phthalate co-treated with diisobutyl phthalate co-treated with butylbenzyl phthalate] affects the expression of SLC8A1 mRNA (PMID 39150890)
- [diethyl phthalate co-treated with Diethylhexyl Phthalate co-treated with diisononyl phthalate co-treated with Dibutyl Phthalate co-treated with diisobutyl phthalate co-treated with butylbenzyl phthalate] affects the expression of SLC9A3R1 mRNA (PMID 39150890)
- [diethyl phthalate co-treated with Diethylhexyl Phthalate co-treated with diisononyl phthalate co-treated with Dibutyl Phthalate co-treated with diisobutyl phthalate co-treated with butylbenzyl phthalate] affects the expression of SLFN2 mRNA (PMID 39150890)
- [diethyl phthalate co-treated with Diethylhexyl Phthalate co-treated with diisononyl phthalate co-treated with Dibutyl Phthalate co-treated with diisobutyl phthalate co-treated with butylbenzyl phthalate] affects the expression of SLIT3 mRNA (PMID 39150890)
- [diethyl phthalate co-treated with Diethylhexyl Phthalate co-treated with diisononyl phthalate co-treated with Dibutyl Phthalate co-treated with diisobutyl phthalate co-treated with butylbenzyl phthalate] affects the expression of SMAD7 mRNA (PMID 39150890)
- [diethyl phthalate co-treated with Diethylhexyl Phthalate co-treated with diisononyl phthalate co-treated with Dibutyl Phthalate co-treated with diisobutyl phthalate co-treated with butylbenzyl phthalate] affects the expression of SMPD3 mRNA (PMID 39150890)
- [diethyl phthalate co-treated with Diethylhexyl Phthalate co-treated with diisononyl phthalate co-treated with Dibutyl Phthalate co-treated with diisobutyl phthalate co-treated with butylbenzyl phthalate] affects the expression of SNN mRNA (PMID 39150890)
- [diethyl phthalate co-treated with Diethylhexyl Phthalate co-treated with diisononyl phthalate co-treated with Dibutyl Phthalate co-treated with diisobutyl phthalate co-treated with butylbenzyl phthalate] affects the expression of SNTB1 mRNA (PMID 39150890)
- [diethyl phthalate co-treated with Diethylhexyl Phthalate co-treated with diisononyl phthalate co-treated with Dibutyl Phthalate co-treated with diisobutyl phthalate co-treated with butylbenzyl phthalate] affects the expression of SOAT1 mRNA (PMID 39150890)
- [diethyl phthalate co-treated with Diethylhexyl Phthalate co-treated with diisononyl phthalate co-treated with Dibutyl Phthalate co-treated with diisobutyl phthalate co-treated with butylbenzyl phthalate] affects the expression of SOCS3 mRNA (PMID 39150890)
- [diethyl phthalate co-treated with Dibutyl Phthalate co-treated with diisobutyl phthalate co-treated with Diethylhexyl Phthalate co-treated with butylbenzyl phthalate co-treated with diisononyl phthalate] results in decreased expression of SOD1 mRNA (PMID 39947446)
- [diethyl phthalate co-treated with Diethylhexyl Phthalate co-treated with Dibutyl Phthalate co-treated with diisononyl phthalate co-treated with diisobutyl phthalate co-treated with butylbenzyl phthalate] results in decreased expression of SOD1 mRNA (PMID 28013214)
- [diethyl phthalate co-treated with Diethylhexyl Phthalate co-treated with diisononyl phthalate co-treated with Dibutyl Phthalate co-treated with diisobutyl phthalate co-treated with butylbenzyl phthalate] affects the expression of SORD mRNA (PMID 39150890)
- [diethyl phthalate co-treated with Diethylhexyl Phthalate co-treated with diisononyl phthalate co-treated with Dibutyl Phthalate co-treated with diisobutyl phthalate co-treated with butylbenzyl phthalate] affects the expression of SOX9 mRNA (PMID 39150890)
- [diethyl phthalate co-treated with Diethylhexyl Phthalate co-treated with diisononyl phthalate co-treated with Dibutyl Phthalate co-treated with diisobutyl phthalate co-treated with butylbenzyl phthalate] affects the expression of SPATA13 mRNA (PMID 39150890)
- [diethyl phthalate co-treated with Diethylhexyl Phthalate co-treated with diisononyl phthalate co-treated with Dibutyl Phthalate co-treated with diisobutyl phthalate co-treated with butylbenzyl phthalate] affects the expression of SPECC1 mRNA (PMID 39150890)
- [bisphenol A co-treated with Diethylhexyl Phthalate co-treated with Dibutyl Phthalate co-treated with butylbenzyl phthalate co-treated with diethyl phthalate co-treated with di-n-octyl phthalate co-treated with diisodecyl phthalate co-treated with diisononyl phthalate] results in increased expression of SQLE mRNA (PMID 35739755)
- [diethyl phthalate co-treated with Diethylhexyl Phthalate co-treated with diisononyl phthalate co-treated with Dibutyl Phthalate co-treated with diisobutyl phthalate co-treated with butylbenzyl phthalate] affects the expression of SQLE mRNA (PMID 39150890)
- [diethyl phthalate co-treated with Diethylhexyl Phthalate co-treated with diisononyl phthalate co-treated with Dibutyl Phthalate co-treated with diisobutyl phthalate co-treated with butylbenzyl phthalate] affects the expression of SRPX2 mRNA (PMID 39150890)
- [Diethylhexyl Phthalate co-treated with Dibutyl Phthalate co-treated with diethyl phthalate co-treated with diisobutyl phthalate co-treated with butylbenzyl phthalate co-treated with diisononyl phthalate] results in decreased expression of STAR mRNA (PMID 30802670)
- [Diethylhexyl Phthalate co-treated with diethyl phthalate co-treated with Dibutyl Phthalate co-treated with butylbenzyl phthalate co-treated with diisononyl phthalate co-treated with diisobutyl phthalate] results in decreased expression of STAR mRNA (PMID 34597818)
- [diethyl phthalate co-treated with Dibutyl Phthalate co-treated with Diethylhexyl Phthalate co-treated with butylbenzyl phthalate co-treated with diisobutyl phthalate co-treated with diisononyl phthalate] results in increased expression of STAR mRNA (PMID 37839492)
- [diethyl phthalate co-treated with Dibutyl Phthalate co-treated with diisobutyl phthalate co-treated with Diethylhexyl Phthalate co-treated with butylbenzyl phthalate co-treated with diisononyl phthalate] affects the expression of STAR mRNA (PMID 39947446)
- [diethyl phthalate co-treated with Diethylhexyl Phthalate co-treated with Dibutyl Phthalate co-treated with diisononyl phthalate co-treated with diisobutyl phthalate co-treated with butylbenzyl phthalate] results in decreased expression of STAR mRNA (PMID 28013214)
- [dimethyl phthalate co-treated with diethyl phthalate co-treated with Dibutyl Phthalate co-treated with butylbenzyl phthalate co-treated with Diethylhexyl Phthalate] results in decreased expression of STAR mRNA (PMID 35739735)
- [diethyl phthalate co-treated with Diethylhexyl Phthalate co-treated with diisononyl phthalate co-treated with Dibutyl Phthalate co-treated with diisobutyl phthalate co-treated with butylbenzyl phthalate] affects the expression of STON2 mRNA (PMID 39150890)
- [diethyl phthalate co-treated with Diethylhexyl Phthalate co-treated with diisononyl phthalate co-treated with Dibutyl Phthalate co-treated with diisobutyl phthalate co-treated with butylbenzyl phthalate] affects the expression of SUCLG2 mRNA (PMID 39150890)
- [diethyl phthalate co-treated with Diethylhexyl Phthalate co-treated with diisononyl phthalate co-treated with Dibutyl Phthalate co-treated with diisobutyl phthalate co-treated with butylbenzyl phthalate] affects the expression of SULF1 mRNA (PMID 39150890)
- [diethyl phthalate co-treated with Diethylhexyl Phthalate co-treated with diisononyl phthalate co-treated with Dibutyl Phthalate co-treated with diisobutyl phthalate co-treated with butylbenzyl phthalate] affects the expression of SYT11 mRNA (PMID 39150890)
- [diethyl phthalate co-treated with Diethylhexyl Phthalate co-treated with diisononyl phthalate co-treated with Dibutyl Phthalate co-treated with diisobutyl phthalate co-treated with butylbenzyl phthalate] affects the expression of TBL1XR1 mRNA (PMID 39150890)
- [diethyl phthalate co-treated with Diethylhexyl Phthalate co-treated with diisononyl phthalate co-treated with Dibutyl Phthalate co-treated with diisobutyl phthalate co-treated with butylbenzyl phthalate] affects the expression of TCHHL1 mRNA (PMID 39150890)
- [diethyl phthalate co-treated with Diethylhexyl Phthalate co-treated with diisononyl phthalate co-treated with Dibutyl Phthalate co-treated with diisobutyl phthalate co-treated with butylbenzyl phthalate] affects the expression of TCP11X2 mRNA (PMID 39150890)
- [diethyl phthalate co-treated with Diethylhexyl Phthalate co-treated with diisononyl phthalate co-treated with Dibutyl Phthalate co-treated with diisobutyl phthalate co-treated with butylbenzyl phthalate] affects the expression of TDRP mRNA (PMID 39150890)
- [diethyl phthalate co-treated with Diethylhexyl Phthalate co-treated with diisononyl phthalate co-treated with Dibutyl Phthalate co-treated with diisobutyl phthalate co-treated with butylbenzyl phthalate] affects the expression of TFRC mRNA (PMID 39150890)
- [diethyl phthalate co-treated with Diethylhexyl Phthalate co-treated with diisononyl phthalate co-treated with Dibutyl Phthalate co-treated with diisobutyl phthalate co-treated with butylbenzyl phthalate] affects the expression of TGFA mRNA (PMID 39150890)
- [bisphenol A co-treated with Diethylhexyl Phthalate co-treated with Dibutyl Phthalate co-treated with butylbenzyl phthalate co-treated with diethyl phthalate co-treated with di-n-octyl phthalate co-treated with diisodecyl phthalate co-treated with diisononyl phthalate] results in decreased expression of TGFB1 mRNA (PMID 35739755)
- [diethyl phthalate co-treated with Diethylhexyl Phthalate co-treated with diisononyl phthalate co-treated with Dibutyl Phthalate co-treated with diisobutyl phthalate co-treated with butylbenzyl phthalate] affects the expression of TGM2 mRNA (PMID 39150890)
- [diethyl phthalate co-treated with Diethylhexyl Phthalate co-treated with diisononyl phthalate co-treated with Dibutyl Phthalate co-treated with diisobutyl phthalate co-treated with butylbenzyl phthalate] affects the expression of THBS3 mRNA (PMID 39150890)
- [diethyl phthalate co-treated with Diethylhexyl Phthalate co-treated with diisononyl phthalate co-treated with Dibutyl Phthalate co-treated with diisobutyl phthalate co-treated with butylbenzyl phthalate] affects the expression of THBS4 mRNA (PMID 39150890)
- [diethyl phthalate co-treated with Diethylhexyl Phthalate co-treated with diisononyl phthalate co-treated with Dibutyl Phthalate co-treated with diisobutyl phthalate co-treated with butylbenzyl phthalate] affects the expression of THSD4 mRNA (PMID 39150890)
- [diethyl phthalate co-treated with Diethylhexyl Phthalate co-treated with diisononyl phthalate co-treated with Dibutyl Phthalate co-treated with diisobutyl phthalate co-treated with butylbenzyl phthalate] affects the expression of THSD7B mRNA (PMID 39150890)
- [bisphenol A co-treated with Diethylhexyl Phthalate co-treated with diethyl phthalate co-treated with diisononyl phthalate co-treated with di-n-octyl phthalate co-treated with Dibutyl Phthalate co-treated with butylbenzyl phthalate co-treated with diisodecyl phthalate] results in decreased expression of TJP1 protein (PMID 37364641)
- [diethyl phthalate co-treated with Diethylhexyl Phthalate co-treated with diisononyl phthalate co-treated with Dibutyl Phthalate co-treated with diisobutyl phthalate co-treated with butylbenzyl phthalate] affects the expression of TLNRD1 mRNA (PMID 39150890)
- [diethyl phthalate co-treated with Diethylhexyl Phthalate co-treated with diisononyl phthalate co-treated with Dibutyl Phthalate co-treated with diisobutyl phthalate co-treated with butylbenzyl phthalate] affects the expression of TMEM251 mRNA (PMID 39150890)
- [diethyl phthalate co-treated with Diethylhexyl Phthalate co-treated with diisononyl phthalate co-treated with Dibutyl Phthalate co-treated with diisobutyl phthalate co-treated with butylbenzyl phthalate] affects the expression of TMEM50B mRNA (PMID 39150890)
- [diethyl phthalate co-treated with Diethylhexyl Phthalate co-treated with diisononyl phthalate co-treated with Dibutyl Phthalate co-treated with diisobutyl phthalate co-treated with butylbenzyl phthalate] affects the expression of TMSB15B2 mRNA (PMID 39150890)
- [diethyl phthalate co-treated with Diethylhexyl Phthalate co-treated with diisononyl phthalate co-treated with Dibutyl Phthalate co-treated with diisobutyl phthalate co-treated with butylbenzyl phthalate] affects the expression of TMSB15L mRNA (PMID 39150890)
- [diethyl phthalate co-treated with Diethylhexyl Phthalate co-treated with diisononyl phthalate co-treated with Dibutyl Phthalate co-treated with diisobutyl phthalate co-treated with butylbenzyl phthalate] affects the expression of TMX1 mRNA (PMID 39150890)
- [bisphenol A co-treated with Diethylhexyl Phthalate co-treated with Dibutyl Phthalate co-treated with butylbenzyl phthalate co-treated with diethyl phthalate co-treated with di-n-octyl phthalate co-treated with diisodecyl phthalate co-treated with diisononyl phthalate] results in increased expression of TNF mRNA (PMID 35739755)
- [bisphenol A co-treated with Diethylhexyl Phthalate co-treated with Dibutyl Phthalate co-treated with butylbenzyl phthalate co-treated with diethyl phthalate co-treated with di-n-octyl phthalate co-treated with diisodecyl phthalate co-treated with diisononyl phthalate] results in increased expression of TNF protein (PMID 35739755)
- [bisphenol A co-treated with Diethylhexyl Phthalate co-treated with diethyl phthalate co-treated with diisononyl phthalate co-treated with di-n-octyl phthalate co-treated with Dibutyl Phthalate co-treated with butylbenzyl phthalate co-treated with diisodecyl phthalate] results in increased expression of TNF protein (PMID 37364641)
- [diethyl phthalate co-treated with Diethylhexyl Phthalate co-treated with diisononyl phthalate co-treated with Dibutyl Phthalate co-treated with diisobutyl phthalate co-treated with butylbenzyl phthalate] affects the expression of TNFAIP6 mRNA (PMID 39150890)
- [diethyl phthalate co-treated with Diethylhexyl Phthalate co-treated with Dibutyl Phthalate co-treated with diisobutyl phthalate co-treated with diisononyl phthalate co-treated with butylbenzyl phthalate] results in decreased secretion of TNFRSF11B protein (PMID 38954831)
- [diethyl phthalate co-treated with Diethylhexyl Phthalate co-treated with diisononyl phthalate co-treated with Dibutyl Phthalate co-treated with diisobutyl phthalate co-treated with butylbenzyl phthalate] affects the expression of TOB2 mRNA (PMID 39150890)
- [diethyl phthalate co-treated with Diethylhexyl Phthalate co-treated with diisononyl phthalate co-treated with Dibutyl Phthalate co-treated with diisobutyl phthalate co-treated with butylbenzyl phthalate] affects the expression of TOR4A mRNA (PMID 39150890)
- [bisphenol A co-treated with Diethylhexyl Phthalate co-treated with Dibutyl Phthalate co-treated with butylbenzyl phthalate co-treated with diethyl phthalate co-treated with di-n-octyl phthalate co-treated with diisodecyl phthalate co-treated with diisononyl phthalate] results in increased expression of and results in increased phosphorylation of TP53 protein (PMID 35739755)
- [bisphenol A co-treated with Diethylhexyl Phthalate co-treated with Dibutyl Phthalate co-treated with butylbenzyl phthalate co-treated with diethyl phthalate co-treated with di-n-octyl phthalate co-treated with diisodecyl phthalate co-treated with diisononyl phthalate] results in increased expression of TP53 mRNA (PMID 35739755)
- [diethyl phthalate co-treated with Diethylhexyl Phthalate co-treated with diisononyl phthalate co-treated with Dibutyl Phthalate co-treated with diisobutyl phthalate co-treated with butylbenzyl phthalate] affects the expression of TPI1 mRNA (PMID 39150890)
- [diethyl phthalate co-treated with Dibutyl Phthalate co-treated with diisobutyl phthalate co-treated with Diethylhexyl Phthalate co-treated with butylbenzyl phthalate co-treated with diisononyl phthalate] results in decreased expression of TRAF3 mRNA (PMID 39947446)
- [diethyl phthalate co-treated with Diethylhexyl Phthalate co-treated with diisononyl phthalate co-treated with Dibutyl Phthalate co-treated with diisobutyl phthalate co-treated with butylbenzyl phthalate] affects the expression of TRAP1 mRNA (PMID 39150890)
- [diethyl phthalate co-treated with Diethylhexyl Phthalate co-treated with diisononyl phthalate co-treated with Dibutyl Phthalate co-treated with diisobutyl phthalate co-treated with butylbenzyl phthalate] affects the expression of TRARG1 mRNA (PMID 39150890)
- [diethyl phthalate co-treated with Diethylhexyl Phthalate co-treated with diisononyl phthalate co-treated with Dibutyl Phthalate co-treated with diisobutyl phthalate co-treated with butylbenzyl phthalate] affects the expression of TRIB1 mRNA (PMID 39150890)
- [diethyl phthalate co-treated with Diethylhexyl Phthalate co-treated with diisononyl phthalate co-treated with Dibutyl Phthalate co-treated with diisobutyl phthalate co-treated with butylbenzyl phthalate] affects the expression of TRIM6 mRNA (PMID 39150890)
- [diethyl phthalate co-treated with Diethylhexyl Phthalate co-treated with diisononyl phthalate co-treated with Dibutyl Phthalate co-treated with diisobutyl phthalate co-treated with butylbenzyl phthalate] affects the expression of TTYH3 mRNA (PMID 39150890)
- [diethyl phthalate co-treated with Diethylhexyl Phthalate co-treated with diisononyl phthalate co-treated with Dibutyl Phthalate co-treated with diisobutyl phthalate co-treated with butylbenzyl phthalate] affects the expression of TUBB3 mRNA (PMID 39150890)
- [diethyl phthalate co-treated with Diethylhexyl Phthalate co-treated with diisononyl phthalate co-treated with Dibutyl Phthalate co-treated with diisobutyl phthalate co-treated with butylbenzyl phthalate] affects the expression of TUBB4A mRNA (PMID 39150890)
- [diethyl phthalate co-treated with Diethylhexyl Phthalate co-treated with diisononyl phthalate co-treated with Dibutyl Phthalate co-treated with diisobutyl phthalate co-treated with butylbenzyl phthalate] affects the expression of TXNIP mRNA (PMID 39150890)
- [diethyl phthalate co-treated with Diethylhexyl Phthalate co-treated with diisononyl phthalate co-treated with Dibutyl Phthalate co-treated with diisobutyl phthalate co-treated with butylbenzyl phthalate] affects the expression of TXNRD1 mRNA (PMID 39150890)
- [diethyl phthalate co-treated with Dibutyl Phthalate co-treated with diisobutyl phthalate co-treated with Diethylhexyl Phthalate co-treated with butylbenzyl phthalate co-treated with diisononyl phthalate] results in decreased expression of UCP1 mRNA (PMID 37021957)
- [diethyl phthalate co-treated with Diethylhexyl Phthalate co-treated with diisononyl phthalate co-treated with Dibutyl Phthalate co-treated with diisobutyl phthalate co-treated with butylbenzyl phthalate] affects the expression of UNC5D mRNA (PMID 39150890)
- [diethyl phthalate co-treated with Diethylhexyl Phthalate co-treated with diisononyl phthalate co-treated with Dibutyl Phthalate co-treated with diisobutyl phthalate co-treated with butylbenzyl phthalate] affects the expression of USP18 mRNA (PMID 39150890)
- [diethyl phthalate co-treated with Diethylhexyl Phthalate co-treated with diisononyl phthalate co-treated with Dibutyl Phthalate co-treated with diisobutyl phthalate co-treated with butylbenzyl phthalate] affects the expression of VAMP5 mRNA (PMID 39150890)
- [diethyl phthalate co-treated with Diethylhexyl Phthalate co-treated with diisononyl phthalate co-treated with Dibutyl Phthalate co-treated with diisobutyl phthalate co-treated with butylbenzyl phthalate] affects the expression of VEGFD mRNA (PMID 39150890)
- [diethyl phthalate co-treated with Diethylhexyl Phthalate co-treated with diisononyl phthalate co-treated with Dibutyl Phthalate co-treated with diisobutyl phthalate co-treated with butylbenzyl phthalate] affects the expression of VGLL4 mRNA (PMID 39150890)
- [diethyl phthalate co-treated with Diethylhexyl Phthalate co-treated with diisononyl phthalate co-treated with Dibutyl Phthalate co-treated with diisobutyl phthalate co-treated with butylbenzyl phthalate] affects the expression of VOPP1 mRNA (PMID 39150890)
- [diethyl phthalate co-treated with Diethylhexyl Phthalate co-treated with diisononyl phthalate co-treated with Dibutyl Phthalate co-treated with diisobutyl phthalate co-treated with butylbenzyl phthalate] affects the expression of WDR92 mRNA (PMID 39150890)
- [diethyl phthalate co-treated with Diethylhexyl Phthalate co-treated with diisononyl phthalate co-treated with Dibutyl Phthalate co-treated with diisobutyl phthalate co-treated with butylbenzyl phthalate] affects the expression of WFS1 mRNA (PMID 39150890)
- [diethyl phthalate co-treated with Diethylhexyl Phthalate co-treated with diisononyl phthalate co-treated with Dibutyl Phthalate co-treated with diisobutyl phthalate co-treated with butylbenzyl phthalate] results in increased expression of WNT4 mRNA (PMID 40323316)
